Receptor: CRLF1
Organism: Homo sapiens
Protein name: Cytokine receptor-like factor 1

Ligands in cell-cell communication lists:
- CLCF1 (Cardiotrophin-like cytokine factor 1): listed by CellTalkDB, EMBRACE (via LIANA), HPMR (via LIANA), LIANA consensus, LRdb, NicheNet v1, NicheNet v2, OmniPath ligrecextra, Qiao 2014, Ramilowski 2015, connectomeDB2020, iTALK; secreted ligand; literature supported; stimulation; PMID 10966616, 16782820, 36930708
- CNTF (Ciliary neurotrophic factor): listed by HPMR (via LIANA), LIANA consensus, NicheNet v1, NicheNet v2; predicted